# HFR1 regulon

Organism: Arabidopsis thaliana
Source: ATRM (Arabidopsis Transcriptional Regulatory Map)

Activated targets (1):
- CAB3 (AT1G29910), chlorophyll A/B binding protein 3: PMID 15960622

Repressed targets (2):
- ATHB-2 (AT4G16780), homeobox protein 2: PMID 16322556
- TT4 (AT5G13930), Chalcone and stilbene synthase family protein: PMID 11090209

Regulator gene: AT1G02340, basic helix-loop-helix (bHLH) DNA-binding superfamily protein
